ZCCHC13 (zinc finger, CCHC domain containing 13)
Signalling relations curated in SPIKE. Organism: Homo sapiens.

- Interacts with: ATXN1 (IP) [PMID 16713569]